Candidate Homo sapiens genes, from OCR of the figure and alias matching: EGFR, PTEN, MTOR
Candidate Mus musculus genes, from OCR of the figure and alias matching: Egfr, ras, Pten, Mtor

Caption: Simplified diagram of the two major pathways affected by EGFR-mediated signaling in malignant glioma cells. The PI3 kinase pathway is shown on the right and the Ras/Map kinase pathway on the left. Following EGFR activation, a series of sequential phosphorylation events result in cell proliferation and survival through increased transcription and translation of key proteins while inhibiting pro-apoptotic pathways. Agents that target key points in the pathway that are discussed in the text are shown in parentheses at their respective sites of action.Abbreviation: EGFR, epidermal growth factor receptor; mTOR, mammalian target of rapamycin; mTORI, mTOR inhibitor; TKI, tyrosine kinase inhibitor; FTI, farnesyl transferase inhibitor; HDACI, histone deacetylase inhibitor; PTEN, phosphatase and tensin homologue deleted on chromosome 10; MAPK, mitogen-activated protein kinase; PI3K, phosphoinositide 3-kinase; PIP2, phosphatidylinositol 4,5-bisphosphate; PIP3, phosphatidylinositol (3,4,5)-triphosphate.
Paper: Targeted therapy in the treatment of malignant gliomas. Rimas V Lukas, et al. Onco Targets Ther. 2009;2:115-133. PMC2886330, F1
Pathway figure: Simplified diagram of the two major pathways affected by EGFR-mediated signaling in malignant glioma cells
